Pathway figure: Proposed model for CK signaling in bud outgrowth regulation
Paper: Cytokinin Targets Auxin Transport to Promote Shoot Branching. Tanya Waldie, et al. Plant Physiol. 2018 Jun;177(2):803-818. PMC6001322, F10
Possible Homo sapiens genes, matched automatically to the figure's text: ARRB1, PIN4, ARR3

Caption: Proposed model for CK signaling in bud outgrowth regulation. Canonical CK signaling via the type-B ARR1 results in feedback-mediated down-regulation of CK levels as part of signal perception. Members of the type-A ARR family are transcriptionally induced by ARR1 and/or other type-B family members and dampen type-B-mediated signaling, including the feedback-mediated down-regulation of CK levels. The basal plasma membrane accumulation of PIN3, PIN4, and PIN7 in xylem parenchyma cells in the main stem is enhanced by CK by an unknown mechanism. In parallel, the expression of other bud regulatory genes such as BRC1 may be targeted by the canonical CK signaling pathway.
